Reaction: N-sulfo-alpha-D-glucosaminyl-[heparan sulfate](n) + adenosine 3',5'-bisphosphate = alpha-D-glucosaminyl-[heparan sulfate](n) + 3'-phosphoadenylyl sulfate
Not balanced or not checked.
Compounds:
- N-sulfo-alpha-D-glucosaminyl-[heparan sulfate](n) (MNXM1088922; rheaP:14602)
- adenosine 3',5'-bisphosphate (MNXM1103458; chebi:58343), C10H11N5O10P2, charge -4, SMILES NC1=NC=NC2=C1N=CN2[C@@H]1O[C@H](COP(=O)([O-])[O-])[C@@H](OP(=O)([O-])[O-])[C@H]1O
- alpha-D-glucosaminyl-[heparan sulfate](n) (MNXM1088994; rheaP:9830)
- 3'-phosphoadenylyl sulfate (MNXM1104555; chebi:58339), C10H11N5O13P2S, charge -4, SMILES NC1=NC=NC2=C1N=CN2[C@@H]1O[C@H](COP(=O)([O-])OS(=O)(=O)[O-])[C@@H](OP(=O)([O-])[O-])[C@H]1O

The same reaction in each source database:
- Rhea: alpha-D-glucosaminyl-[heparan sulfate](n) + 3'-phosphoadenylyl sulfate = N-sulfo-alpha-D-glucosaminyl-[heparan sulfate](n) + adenosine 3',5'-bisphosphate + 2 H(+)

Names: [heparan sulfate]-glucosamine N-sulfotransferase
EC numbers: 2.8.2.8 ([heparan sulfate]-glucosamine N-sulfotransferase)
Source identifiers: Rhea 21980
MetaNetX MNXR166180
